Organism: Homo sapiens

Subunits
Bloom syndrome protein (BLM, UniProt P54132), EC 3.6.4.12. Participates in DNA replication and repair. Exhibits a magnesium-dependent ATP-dependent DNA-helicase activity that unwinds single- and double-stranded DNA in a 3'-5' direction. Involved in 5'-end resection of DNA during double-strand break (DSB) repair: unwinds DNA and recruits DNA2 which mediates the cleavage of 5'-ssDNA.
DNA repair protein RAD51 homolog 4 (RAD51D, UniProt O75771). Involved in the homologous recombination repair (HRR) pathway of double-stranded DNA breaks arising during DNA replication or induced by DNA-damaging agents. Bind to single-stranded DNA (ssDNA) and has DNA-dependent ATPase activity. Part of the Rad21 paralog protein complex BCDX2 which acts in the BRCA1-BRCA2-dependent HR pathway. Upon DNA damage, BCDX2 acts downstream of BRCA2 recruitment and upstream of RAD51 recruitment. BCDX2 binds predominantly to the intersection of the four duplex arms of the Holliday junction and to junction of replication forks. The BCDX2 complex was originally reported to bind single-stranded DNA, single-stranded gaps in duplex DNA and specifically to nicks in duplex DNA. Involved in telomere maintenance. The BCDX2 subcomplex XRCC2:RAD51D can stimulate Holliday junction resolution by BLM.
DNA repair protein XRCC2 (XRCC2, UniProt O43543). Involved in the homologous recombination repair (HRR) pathway of double-stranded DNA, thought to repair chromosomal fragmentation, translocations and deletions. Part of the Rad21 paralog protein complex BCDX2 which acts in the BRCA1-BRCA2-dependent HR pathway. Upon DNA damage, BCDX2 acts downstream of BRCA2 recruitment and upstream of RAD51 recruitment. BCDX2 binds predominantly to the intersection of the four duplex arms of the Holliday junction and to junction of replication forks. The BCDX2 complex was originally reported to bind single-stranded DNA, single-stranded gaps in duplex DNA and specifically to nicks in duplex DNA.

Enzyme or complex: BLM-RAD51L3-XRCC2 complex